Spore coat protein/ based on similarity

Organism: Bacillus subtilis 168
Source: SubtiWiki functional category

Parent categories: Lifestyles > Sporulation > Sporulation proteins

Genes and their functions:
- yraD (BSU_26990): unknown
- yraE (BSU_26980): unknown
- yraF (BSU_26960): unknown
   localization: spore wall (according to Swiss-Prot)
- yraG (BSU_26950): unknown
- yvdQ (BSU_34510): protection of the spore
   product: putative spore coat protein
